Organism: Methanopyrus kandleri (strain AV19 / DSM 6324 / JCM 9639 / NBRC 100938)

Sub-pathway: L-tryptophan from chorismate
Step 2 of 5: Anthranilate phosphoribosyltransferase, gene trpD (MK0678), UniProt Q8TXJ5, EC 2.4.2.18
  N-(5-phospho-beta-D-ribosyl)anthranilate + diphosphate = 5-phospho-alpha-D-ribose 1-diphosphate + anthranilate [RHEA:11768]
  Cofactors: Mg(2+)
  Evidence for the pathway: by sequence model
Step 3 of 5: N-(5'-phosphoribosyl)anthranilate isomerase, gene trpF (MK0508), UniProt Q8TXZ9, EC 5.3.1.24
  N-(5-phospho-beta-D-ribosyl)anthranilate = 1-(2-carboxyphenylamino)-1-deoxy-D-ribulose 5-phosphate [RHEA:21540]
  Evidence for the pathway: by sequence model
Step 4 of 5: Indole-3-glycerol phosphate synthase, gene trpC (MK1391), UniProt Q8TVJ8, EC 4.1.1.48
  1-(2-carboxyphenylamino)-1-deoxy-D-ribulose 5-phosphate + H(+) = (1S,2R)-1-C-(indol-3-yl)glycerol 3-phosphate + CO2 + H2O [RHEA:23476]
  Evidence for the pathway: by sequence model
Step 5 of 5: Tryptophan synthase alpha chain, gene trpA (MK0403), UniProt Q8TYA2, EC 4.2.1.20
  (1S,2R)-1-C-(indol-3-yl)glycerol 3-phosphate + L-serine = D-glyceraldehyde 3-phosphate + L-tryptophan + H2O [RHEA:10532]
  Evidence for the pathway: by sequence model
Step 5 of 5: Tryptophan synthase beta chain, gene trpB (MK0784), UniProt Q8TX91, EC 4.2.1.20
  (1S,2R)-1-C-(indol-3-yl)glycerol 3-phosphate + L-serine = D-glyceraldehyde 3-phosphate + L-tryptophan + H2O [RHEA:10532]
  Cofactors: pyridoxal 5'-phosphate
  Evidence for the pathway: by sequence model

Pathway: L-tryptophan biosynthesis (amino-acid biosynthesis) in Methanopyrus kandleri (strain AV19 / DSM 6324 / JCM 9639 / NBRC 100938).
